Organism: Homo sapiens
Source: CORUM
Purification: x-ray crystallography
Reference: PMID 22949673

Subunits (2):
- NSUN4 (NOP2/Sun RNA methyltransferase 4): 5-methylcytosine rRNA methyltransferase NSUN4
- MTERF4 (mitochondrial transcription termination factor 4): Transcription termination factor 4, mitochondrial

Complex: MTERF4-NSUN4 complex
This study provides a molecular explanation for MTERF4-dependent recruitment of NSUN4 to ribosomal RNA and suggests a unique mechanism by which other members of the large MTERF-family of proteins can regulate ribosomal biogenesis (PMID:22949673).
Synonyms: MTERF4-NSUN4 complex
Functions: mitochondrion; ribosome assembly
